MNXR133718: aryl sulfotransferase

Reaction: adenosine 3',5'-bisphosphate (MNXM1103458) + m-Nitrophenyl sulfate (MNXM168275) = 3'-phosphoadenylyl sulfate (MNXM1104555) + 3-nitrophenol (MNXM14595)
Mass and charge balanced.
Compounds:
- adenosine 3',5'-bisphosphate (MNXM1103458; chebi:58343), C10H11N5O10P2, charge -4, SMILES NC1=NC=NC2=C1N=CN2[C@@H]1O[C@H](COP(=O)([O-])[O-])[C@@H](OP(=O)([O-])[O-])[C@H]1O
- m-Nitrophenyl sulfate (MNXM168275; sabiorkM:23215), C6H5NO6S, charge 0, SMILES O=[N+]([O-])C1=CC(OS(=O)(=O)O)=CC=C1
- 3'-phosphoadenylyl sulfate (MNXM1104555; chebi:58339), C10H11N5O13P2S, charge -4, SMILES NC1=NC=NC2=C1N=CN2[C@@H]1O[C@H](COP(=O)([O-])OS(=O)(=O)[O-])[C@@H](OP(=O)([O-])[O-])[C@H]1O
- 3-nitrophenol (MNXM14595; chebi:34346), C6H5NO3, charge 0, SMILES O=[N+]([O-])C1=CC=CC(O)=C1
EC numbers: 2.8.2.1 (aryl sulfotransferase); 2.8.2.3 (amine sulfotransferase)

The same reaction in each source database:
- SABIO-RK 8143: 3'-Phosphoadenylyl sulfate + 3-Nitrophenol = Adenosine 3',5'-bisphosphate + m-Nitrophenyl sulfate
